Pathway figure: The proposed biosynthetic pathway of oxaline (68) and nitrone formation catalyzed by OxaD
Paper: Heteroatom–Heteroatom Bond Formation in Natural Product Biosynthesis. Abraham J. Waldman, et al. Chem Rev. ;117(8):5784-5863. PMC5534343, SF11
